Relations of Homo sapiens MCCC2 in Comparative Toxicogenomics Database, through Pathway Commons
Gene-to-gene relations here were derived automatically, often by joining two papers through a shared chemical. They need not mean that one gene acts on the other.

MCCC2 has its expression controlled by PPARA [PMID 19710929].
MCCC2 has its state changed by OGA.
MCCC2 is affected by (-)-demecolcine [PMID 23649840]; 1-chloro-2,4-dinitrobenzene; 17beta-estradiol [PMID 19619570, 21185374]; 17beta-hydroxy-5alpha-androstan-3-one [PMID 29581250]; 2,3,7,8-tetrachlorodibenzodioxine [PMID 19619570]; 4,4'-sulfonyldiphenol [PMID 34186270]; Bisphenol B [PMID 34186270]; Copper [PMID 20971185]; Resveratrol [PMID 23557933]; Vincristine [PMID 23649840]; all-trans-retinoic acid [PMID 33167477]; benzo[a]pyrene [PMID 27901495]; bisphenol A [PMID 20678512, 34186270, 34947998, 37567409]; bisphenol F [PMID 34186270]; cyclosporin A [PMID 19770486, 20106945, 25562108]; dicrotophos [PMID 28302478]; doxorubicin [PMID 26873546, 29803840]; enzyme inhibitor [PMID 23301498]; formaldehyde [PMID 23649840]; irinotecan [PMID 18927307]; isotretinoin [PMID 20436886]; ivermectin [PMID 32959892]; lead(0) [PMID 19921347]; methyl methanesulfonate [PMID 23649840]; methylparaben [PMID 31745603].
MCCC2 is affected by paracetamol [PMID 25704631, 29067470]; pirinixic acid [PMID 19710929]; sunitinib [PMID 31533062]; testosterone [PMID 20600201, 21669218, 33359661]; thapsigargin [PMID 22378314]; tunicamycin [PMID 22378314]; urethane [PMID 28818685]; valproic acid [PMID 23179753, 25979313, 29154799, 29427782].